Type: synthetic organic

Targets:
ClC-2 [CLCN2] (channel blocker, non-selective; human)
Maxi Cl- (channel blocker, non-selective; human)

Ligand: diphenylamine-2-carboxylic acid